Regulated entity: CD4
Type: protein
Organism: Homo sapiens
Identifier: P01730
Protein name: T-cell surface glycoprotein CD4

Curated causal relations that act on it:
1. Class II MHC:Antigen (complex: peptide antigen, epitope, Class II MHC) up-regulates the activity of CD4 by binding.
  Evidence (PMID 31001252; Homo sapiens): Extracellular domain of CD4, which is responsible for the recognition of its ligands, is composed of four globular Ig-like domains (D1-D4). The N-terminal D1 domain binds to a segment of the non-polymorphic β2 domain of MHC class II. CD4 is required for the recognition of most antigens in vivo. The presence of the CD4 coreceptor enhances T cell sensitivity to antigens
2. UFD1 (Ubiquitin recognition factor in ER-associated degradation protein 1) destabilizes CD4 by binding.
  Evidence (PMID 20442859; Homo sapiens): These findings ascribe specific functions to each of the components of the VCP-UFD1L-NPL4 complex in Vpu-mediated CD4 degradation: VCP energizes the process through ATP binding and hydrolysis, UFD1L binds ubiquitinated CD4 through recognition of K48 Ub chains, and NPL4 stabilizes UFD1L.
3. SCF-betaTRCP (complex: SKP1, CUL1, BTRC) destabilizes CD4 by polyubiquitination.
  Evidence (PMID 11893391; Homo sapiens): Degradation of the HIV receptor CD4 by the proteasome, mediated by the HIV-1 protein Vpu, is crucial for the release of fully infectious virions. To promote CD4 degradation Vpu has to be phosphorylated on a motif DSGXXS, which is conserved in several signalling proteins known to be degraded by the proteasome upon phosphorylation. Such phosphorylation is required for the interaction of Vpu with the ubiquitin ligase SCF-beta-TrCP that triggers CD4 degradation by the proteasome.